AMP biosynthesis via salvage pathway in Staphylococcus aureus (strain NCTC 8325 / PS 47)

Class: Purine metabolism

Sub-pathway: AMP from adenine
Step 1 of 1: Adenine phosphoribosyltransferase, gene apt (SAOUHSC_01743), UniProt Q2FXU0, EC 2.4.2.7
  AMP + diphosphate = 5-phospho-alpha-D-ribose 1-diphosphate + adenine [RHEA:16609]
  Location: Cytoplasm
  Evidence for the pathway: by sequence model
